Equation: 7-methylxanthosine + H2O = 7-methylxanthine + D-ribose + H(+)
Participants:
- 7-methylxanthosine: CHEBI:49310; formula C11H15N4O6, charge 1; SMILES C[n+]1cn([C@@H]2O[C@H](CO)[C@@H](O)[C@H]2O)c2[nH]c(=O)[nH]c(=O)c21
- H2O [water]: CHEBI:15377; formula H2O, charge 0; SMILES O
- 7-methylxanthine: CHEBI:48991; formula C6H6N4O2, charge 0; SMILES Cn1cnc2[nH]c(=O)[nH]c(=O)c21
- D-ribose [D-ribofuranose]: CHEBI:47013; formula C5H10O5, charge 0; SMILES OC[C@H]1OC(O)[C@H](O)[C@@H]1O
- H(+) [hydron]: CHEBI:15378; formula H, charge 1; SMILES [H+]
Reaction SMILES (left to right): C[N+]1=CN([C@@H]2O[C@H](CO)[C@@H](O)[C@H]2O)C2=C1C(=O)NC(=O)N2.[H]O[H]>>CN1C=NC2=C1C(=O)NC(=O)N2.OC[C@H]1OC(O)[C@H](O)[C@@H]1O.[H+]
Status: approved, chemically balanced.

Enzyme classification: EC 3.2.2.25, N-methyl nucleosidase
Gene Ontology function: GO:0033960 N-methyl nucleosidase activity
Cross-references: MetaCyc RXN-7597; KEGG R07918
Comment: Published in: Negishi, O., Ozawa, T. and Imagawa, H. N-Methyl nucleosidase from tea leaves. Agric. Biol. Chem. 52 (1988) 169–175.
Rhea entry RHEA:10880.
